OptFlux repository model iLB1027: Valine, leucine and isoleucine biosynthesis
Organism: an organism that the file does not name
1 reaction and 2 genes.
The model file names no subsystems; reactions are grouped by the subsystem or pathway that their identifiers have in BiGG, VMH, KEGG or MetaCyc, so a group may be only a fragment of its pathway.

1. threonine ammonia-lyase, EC 4.3.1.19
   L-Threonine → NH4+ + 2-Oxobutanoate  (mitochondrion)
   Genes: G_311078 or G_307855

Genes: G_311078, G_307855